Text mining of the figure suggests these Homo sapiens genes: IRS1, NPRL3, NPRL2, DEPDC5, TSC2, TSC1

Caption: Model of signalling disruptions in Depdc5 FS/FS mice. (a) DEPDC5 inhibition of mTORC1 is overcome by the presence of amino acids, while TSC1 inhibition of mTORC1 is overcome by growth factor signalling including insulin. Negative feedback loops exist to limit mTORC1 stimulation in times of chronic insulin stimulation. (b) Genetic ablation of Depdc5 disrupts the GATOR1 complex and prevents the mTORC1 pathway from sensing amino acid levels. The consequent aberrant mTORC1 activity yields abnormally high phospho-S6 and phospho-p70S6k levels that subsequently provide negative feedback to reduce the levels of phospho-AKT. We predict that this may promote inhibition of mTORC1 by TSC1/2 and establish a tension with mTORC1 upregulation by DEPDC5 deletion.
Paper: Knockout of the epilepsy gene Depdc5 in mice causes severe embryonic dysmorphology with hyperactivity of mTORC1 signalling. James Hughes, et al. Sci Rep. 2017;7:12618. PMC5626732, F8
Pathway figure: Signalling disruptions in Depdc5 FS/FS mice
